Pathway figure: Bilin-Dependent Photoacclimation in Chlamydomonas reinhardtii
Paper: Bilin-Dependent Photoacclimation in Chlamydomonas reinhardtii. Tyler M. Wittkopp, et al. Plant Cell. 2017 Nov;29(11):2711-2726. PMC5728120, F1
Possible Homo sapiens genes, matched automatically to the figure's text: MUC7, MCOLN1, NCKAP1, HMOX1, CORD1, PC, ARFIP2

Caption: Crosstalk among Chlorophyll, Bilin, and Naphthoquinone Biosynthesis in Chlamydomonas.The biosynthesis of chlorophyll (Chl), heme, and linear tetrapyrroles (bilins) in Chlamydomonas share a common pathway from glutamate to PPIX via the intermediate ALA. The heme and chlorophyll pathways diverge with the insertion of iron or magnesium, respectively, into PPIX. The bilins biliverdin IXα (BV) and PCB are derived from heme via the successive action of HMOX1 (purple rectangle) and PCYA1. PCB is hypothesized to be the chromophore cofactor of chlorochrome, which may target key enzymes involved in chlorophyll biosynthesis (represented by dashed blue lines). Feedback inhibition of ALA synthesis by heme is depicted with a dashed red line. Light-regulated steps of chlorophyll biosynthesis are indicated with red and blue lightning bolts, which represent red- and blue-light-dependent activity of the light-dependent protochlorophyllide oxidoreductase. Intermediates committed to chlorophyll, heme, and bilin pathways are colored in green, red, and teal, respectively. Enzymes, cofactors, and cosubstrates are shown next to arrows. Gene names of key enzymes include Mg-chelatase (CHLD, CHLH1, CHLI1/2, and GUN4), Mg-protoporphyrin O-methyltransferase (CHLM), copper response defect 1 (CRD1), copper target 1 (CTH1), light-dependent protochlorophyllide oxidoreductase (POR1), light-independent (dark) protochlorophyllide oxidoreductase (DPOR; encoded by plastid genes chlB, chlL, and chlN), chlorophyllide a oxygenase (CAO1), chlorophyll synthase (CHLG), ferrochelatase (HEM2), heme oxygenase (HMOX1), and phycocyanobilin:ferredoxin oxidoreductase (PCYA1). Based on this work, hypothetical targets of blue-light-activated chlorochrome are shown with blue dashed arrows.
